Methiocarb
Mus musculus, Comparative Toxicogenomics Database, MeSH D008714

Methiocarb results in increased expression of protein:
- Esr1 (PMID 19206145)

Methiocarb results in decreased susceptibility to protein:
- Il2 (PMID 8349949)

Interactions in context:
- [Methiocarb binds to and results in decreased activity of PTGS2 protein] which results in decreased chemical synthesis of and results in decreased secretion of Prostaglandin D2 (PMID 26359731)

Effects on cell and tissue processes:
- Methiocarb results in increased negative regulation of prostaglandin biosynthetic process, in Sertoli Cells, Cell Line (PMID 26359731)
